Jmjd8, Pkm mouse PMID:27199445
GO-CAM causal activity model. Organism: Mus musculus.
Gene products: Jmjd8, Pkm

Activities:
1. activity of Jmjd8 [PMID 27199445]
   is causally upstream of or within step 2 (sprouting angiogenesis) [PMID 27199445]

2. sprouting angiogenesis
   occurs in: endothelial cell [PMID 27199445]

3. activity of Jmjd8 [PMID 27199445]
   occurs in: cytoplasm [PMID 27199445]

4. activity of Jmjd8 [PMID 27199445]
   is causally upstream of or within step 5 (metabolic process) [PMID 27199445]

5. metabolic process
   occurs in: endothelial cell [PMID 27199445]

6. activity of Jmjd8 [PMID 27199445]
   is causally upstream of or within step 7 (cellular respiration) [PMID 27199445]

7. cellular respiration
   occurs in: endothelial cell [PMID 27199445]

8. protein binding, enabled by Jmjd8 [PMID 27199445]

9. protein binding, enabled by Pkm [PMID 27199445]